Data on one enzyme class from the literature (BRENDA)
Reaction: 2 CoA +
Natural substrates and products in Staphylococcus aureus: CoA-disulfide + NAD(P)H + H+ -> CoA + NAD(P)+ [Wallace 2012]
Substrates and products in Staphylococcus aureus: CoA-disulfide + NADPH + H+ -> CoA + NADP+ [Mallett 2006]; CoA-disulfide + NADPH + H+ -> CoA + NADP+ (reduction of CoA disulfide occurs through two steps: thiol-disulfide exchange with the active site cysteine, followed by flavin-mediated hydride transfer from NADPH to reduce the cysteine-CoA disulfide bond and regenerate the active site) [Revell 2007]; CoA-ethyl disulfide + NADPH + H+ -> ? [Revell 2007]; CoA-methyl disulfide + NADPH + H+ -> ? [Revell 2007]; CoA-sec-butyl disulfide + NADPH + H+ -> ? [Revell 2007]; methyl methanethiolsulfonate + NAD(P)H + H+ -> ? + NAD(P)+ [Wallace 2012]
Cofactors in Staphylococcus aureus: coenzyme A (Cys43-SSCoA redox center) [Mallett 2006]; NADPH [Mallett 2006, Revell 2007, van der Westhuyzen 2010, Wallace 2012]; coenzyme A [Wallace 2012]; flavin [Wallace 2012]; NADH [Wallace 2012]
Inhibitors (-) in Staphylococcus aureus: (E)-2-(methylsulfonyl)ethenyl-CoA (competitive inhibition) [van der Westhuyzen 2010]; (E)-2-(phenylsulfonyl)ethenyl-CoA (competitive inhibition) [van der Westhuyzen 2010]; ethyl (2E)-prop-2-en-3-CoA-oate (competitive inhibition) [van der Westhuyzen 2010]; t-butyl (2E)-prop-2-en-3-CoA-oate (competitive inhibition) [van der Westhuyzen 2010]; alpha,beta-unsaturated vinyl sulfone-CoA ethyl ester [Wallace 2012]; methyl vinyl sulfone-CoA [Wallace 2012]; phenyl vinyl sulfone-CoA [Wallace 2012]
Ki in Staphylococcus aureus: 0.00004 mM for (E)-2-(phenylsulfonyl)ethenyl-CoA (temperature not specified in the publication, in 20 mM Tris-HCl, pH 7.4) [van der Westhuyzen 2010]; 0.0003 mM for (E)-2-(methylsulfonyl)ethenyl-CoA (temperature not specified in the publication, in 20 mM Tris-HCl, pH 7.4) [van der Westhuyzen 2010]; 0.00066 mM for ethyl (2E)-prop-2-en-3-CoA-oate (temperature not specified in the publication, in 20 mM Tris-HCl, pH 7.4) [van der Westhuyzen 2010]; 0.00516 mM for t-butyl (2E)-prop-2-en-3-CoA-oate (temperature not specified in the publication, in 20 mM Tris-HCl, pH 7.4) [van der Westhuyzen 2010]; 0.00004 mM for phenyl vinyl sulfone-CoA (wild type enzyme, at 37°C, pH not specified in the publication) [Wallace 2012]; 0.0003 mM for methyl vinyl sulfone-CoA (wild type enzyme, at 37°C, pH not specified in the publication) [Wallace 2012]; 0.00066 mM for alpha,beta-unsaturated vinyl sulfone-CoA ethyl ester (wild type enzyme, at 37°C, pH not specified in the publication) [Wallace 2012]
KM in Staphylococcus aureus: 0.004 mM for CoA-sec-butyl disulfide (25°C, pH 7.8) [Revell 2007]; 0.005 mM for CoA-ethyl disulfide (25°C, pH 7.8) [Revell 2007]; 0.006 mM for CoA-disulfide (25°C, pH 7.8) [Revell 2007]; 0.008 mM for CoA-methyl disulfide (25°C, pH 7.8) [Revell 2007]; 0.003 mM for CoA-disulfide (wild type enzyme, at 23°C, pH not specified in the publication) [Wallace 2012]; 0.047 mM for methyl methanethiolsulfonate (mutant enzyme Y361F, at 23°C, pH not specified in the publication) [Wallace 2012]; 0.078 mM for methyl methanethiolsulfonate (wild type enzyme, at 23°C, pH not specified in the publication) [Wallace 2012]; 0.575 mM for methyl methanethiolsulfonate (mutant enzyme Y419F, at 23°C, pH not specified in the publication) [Wallace 2012]
kcat in Staphylococcus aureus: 0.95 s-1 for CoA-sec-butyl disulfide (25°C, pH 7.8) [Revell 2007]; 2.7 s-1 for CoA-ethyl disulfide (25°C, pH 7.8) [Revell 2007]; 3.17 s-1 for CoA-disulfide (25°C, pH 7.8) [Revell 2007]; 4.3 s-1 for CoA-methyl disulfide (25°C, pH 7.8) [Revell 2007]; 1.2 s-1 for methyl methanethiolsulfonate (mutant enzyme Y419F, at 23°C, pH not specified in the publication) [Wallace 2012]; 6.4 s-1 for methyl methanethiolsulfonate (wild type enzyme, at 23°C, pH not specified in the publication) [Wallace 2012]; 10.4 s-1 for methyl methanethiolsulfonate (mutant enzyme Y361F, at 23°C, pH not specified in the publication) [Wallace 2012]; 27 s-1 for CoA-disulfide (wild type enzyme, at 23°C, pH not specified in the publication) [Wallace 2012]
kcat/KM in Staphylococcus aureus: 2.1 mM-1 s-1 for methyl methanethiolsulfonate (mutant enzyme Y419F, at 23°C, pH not specified in the publication) [Wallace 2012]; 82 mM-1 s-1 for methyl methanethiolsulfonate (wild type enzyme, at 23°C, pH not specified in the publication) [Wallace 2012]; 220 mM-1 s-1 for methyl methanethiolsulfonate (mutant enzyme Y361F, at 23°C, pH not specified in the publication) [Wallace 2012]; 9000 mM-1 s-1 for CoA-disulfide (wild type enzyme, at 23°C, pH not specified in the publication) [Wallace 2012]
Variants in Staphylococcus aureus: C43S (the enzyme has ca. 0.03% activity relative to the wild type enzyme) [Wallace 2012]; Y361F (the mutant shows increased catalytic efficiency compared to the wild type enzyme) [Wallace 2012]; Y361F/Y419F (the mutant shows reduced catalytic efficiency compared to the wild type enzyme) [Wallace 2012]; Y419F (the mutant shows reduced catalytic efficiency compared to the wild type enzyme) [Wallace 2012]
Subunits in Staphylococcus aureus: homodimer (x-ray crystallography) [Mallett 2006]; homodimer (2 * 51000, X-ray crystallography) [Wallace 2012]
Molecular weight in Staphylococcus aureus: 51000 Da (2 * 51000, X-ray crystallography) [Wallace 2012]
Crystal structure in Staphylococcus aureus: hanging drop vapour diffusion method [Mallett 2006]; sitting drop vapor diffusion method, using 35-37% (w/v) PEG 600, 0.3-0.4 M MgCl2, and 0.1 M HEPES, pH 7.5 (mutants Y361F and Y419F), or 27% (w/v) PEG 600, 0.4 M MgCl2, pH 7.2 (mutant Y361F/Y419F), or 31% (w/v) PEG 600, 0.4 M MgCl2, and 0.1 M HEPES, pH 7.2 (mutant C43S) [Wallace 2012]
Cloning in Staphylococcus aureus: expressed in Escherichia coli C41(DE3) cells [Wallace 2012]
Purification in Staphylococcus aureus: ammonium sulfate precipitation adenosine 2',5'-diphosphate agarose column chromatography, and Ni-NTA column chromatography [Wallace 2012]
Substrates and products in Bacillus anthracis: CoA disulfide + NADH -> CoA + NAD+ [Wallen 2008]; CoA disulfide + NADPH -> CoA + NADP+ [Wallen 2008]; CoA-disulfide + NADH + H+ -> CoA + NAD+ (Bacillus anthracis CoADR can use either pyridine nucleotide equally well) [Wallen 2008]; CoA-disulfide + NADPH + H+ -> CoA + NADP+ (Bacillus anthracis CoADR can use either pyridine nucleotide equally well) [Wallen 2008]
Cofactors in Bacillus anthracis: FAD [Wallen 2008]; NADH [Wallen 2008]; NADH (CoADR exhibits dual specificity with respect to the NAD(P)H substrate) [Wallen 2008]; NADPH [Wallen 2008]; NADPH (CoADR exhibits dual specificity with respect to the NAD(P)H substrate) [Wallen 2008]
KM in Bacillus anthracis: 0.001 mM for NADH (25°C, wild-type enzyme) [Wallen 2008]; 0.002 mM for NADH (wild type enzyme, at 25°C) [Wallen 2008]; 0.002 mM for CoA-disulfide (25°C, wild-type enzyme. Cosubstrate: NADH) [Wallen 2008]; 0.003 mM for NADPH (25°C, wild-type enzyme) [Wallen 2008]; 0.006 mM for NADPH (wild type enzyme, at 25°C) [Wallen 2008]; 0.006 mM for CoA-disulfide (25°C, wild-type enzyme, cosubstrate: NADPH) [Wallen 2008]
kcat in Bacillus anthracis: 0.3 s-1 for CoA-disulfide (25°C, mutant enzyme Y25F. Cosubstrate: NADH) [Wallen 2008]; 0.3 s-1 for NADPH (mutant enzyme Y425F, at 25°C) [Wallen 2008]; 0.9 s-1 for NADH (25°C, mutant enzyme Y25F) [Wallen 2008]; 0.9 s-1 for NADH (mutant enzyme Y425F, at 25°C) [Wallen 2008]; 2-8 s-1 for NADPH (25°C, wild-type enzyme) [Wallen 2008]; 2-8 s-1 for NADPH (wild type enzyme, at 25°C) [Wallen 2008]; 5 s-1 for CoA-disulfide (25°C, mutant enzyme Y367F. Cosubstrate: NADH) [Wallen 2008]; 5 s-1 for NADPH (mutant enzyme Y367F, at 25°C) [Wallen 2008]; 7 s-1 for NADH (25°C, mutant enzyme Y367F) [Wallen 2008]; 7 s-1 for NADH (mutant enzyme Y367F, at 25°C) [Wallen 2008]; 27 s-1 for NADH (25°C, wild-type enzyme) [Wallen 2008]; 27 s-1 for NADH (wild type enzyme, at 25°C) [Wallen 2008]
kcat/KM in Bacillus anthracis: 0.00027 mM-1 s-1 for NADH (wild type enzyme, at 25°C) [Wallen 2008]; 0.0093 mM-1 s-1 for NADPH (wild type enzyme, at 25°C) [Wallen 2008]
Variants in Bacillus anthracis: Y367/Y425F (inactive mutant enzyme) [Wallen 2008]; Y367F (kcat for NADH is 3.9fold lower than wild-type value, kcat for NADPH is 5.6fold lower than wild-type value) [Wallen 2008]; Y367F (the mutant is 18% as active as wild type enzyme) [Wallen 2008]; Y367F/Y425F (inactive) [Wallen 2008]; Y425F (kcat for NADH is 30fold lower than wild-type value, kcat for NADPH is 93fold lower than wild-type value) [Wallen 2008]; Y425F (the mutant is 1% as active as wild type enzyme) [Wallen 2008]
Crystal structure in Bacillus anthracis: crystal structure at 2.30 A resolution. The structures of the NADH and NADPH complexes at ca. 2.3 A resolution reveal that a loop consisting of residues Glu180-Thr187 becomes ordered and changes conformation on NAD(P)H binding [Wallen 2008]; sitting drop vapor diffusion method, using 16-26% 2-methyl-2,4-pentanediol, 0.2 M magnesium acetate, and 0.1 M sodium cacodylate, pH 6.5, at 15°C [Wallen 2008]
Cloning in Bacillus anthracis: expressed in Escherichia coli B834(DE3) cells [Wallen 2008]; expression in Escherichia coli, wild-type and mutant enzymes C42S, and Y367F, Y425F, and Y367/Y425F [Wallen 2008]
Purification in Bacillus anthracis: Q-Sepharose column chromatography and Ni-NTA column chromatography [Wallen 2008]
Reaction and mechanism in Pyrococcus horikoshii: 2 CoA + NADP+ = CoA-disulfide + NADPH + H+ (mechanism) [Harris 2005]
Natural substrates and products in Pyrococcus horikoshii: CoA-disulfide + NADH + H+ -> CoA + NAD+ [Herwald 2013]; CoA-disulfide + NADPH + H+ -> CoA + NADP+ [Herwald 2013]
Substrates and products in Pyrococcus horikoshii: CoA-disulfide + NAD(P)H + H+ -> CoA + NAD(P)+ (specific substrate) [Harris 2005]; both NADPH and NADH are used efficiently, preference for NADPH with Km-value about eightfold lower than for NADH, no substrate: dephospho-CoA [Harris 2005]
Cofactors in Pyrococcus horikoshii: NADH (both NADPH and NADH are used efficiently, preference for NADPH with Km-value about eightfold lower than for NADH) [Harris 2005]; NADPH (both NADPH and NADH are used efficiently, preference for NADPH with Km-value about eightfold lower than for NADH) [Harris 2005]; coenzyme A [Herwald 2013]; FAD [Herwald 2013]; NADH [Herwald 2013]; NADPH (the enzyme shows a preference for NADPH (10fold lower Km), although it makes efficient use of NADH as well) [Herwald 2013]
KM in Pyrococcus horikoshii: 0.009 mM for NADPH (at 50°C and pH 8.1 in 1 M Tris buffer) [Herwald 2013]; 0.073 mM for NADPH (at 50°C and pH 8.1 in 1 M Tris buffer) [Herwald 2013]
kcat in Pyrococcus horikoshii: 7.2 s-1 for NADPH (75°C) [Harris 2005]; 7.2 s-1 for NADPH (at 50°C and pH 8.1 in 1 M Tris buffer) [Herwald 2013]; 8.1 s-1 for NADPH (at 50°C and pH 8.1 in 1 M Tris buffer) [Herwald 2013]
Function in Pyrococcus horikoshii: physiological function (the enzyme is not essential for S0 respiration in Pyrococcus but appears to participate in oxidative defense in the presence of elemental sulfur) [Herwald 2013]
Crystal structure in Pyrococcus horikoshii: hanging drop and sitting drop vapor diffusion methods, using 100 mM Tris, pH 8.0, 2-3 M 1,6-hexanediol, and 200 mM MgCl2 [Herwald 2013]
Cloning in Pyrococcus horikoshii: expressed in Escherichia coli BL21(DE3)pLysS cells [Herwald 2013]
Purification in Pyrococcus horikoshii: recombinant enzyme [Harris 2005]; Ni-NTA column chromatography [Herwald 2013]
Natural substrates and products in Borreliella burgdorferi: CoA-disulfide + NADH + H+ -> CoA + NAD+ [Eggers 2011]
Substrates and products in Borreliella burgdorferi: CoA-disulfide + NADH + H+ -> CoA + NAD+ [Boylan 2006]; CoA-disulfide + NADPH + H+ -> CoA + NADP+ [Boylan 2006]
Cofactors in Borreliella burgdorferi: coenzyme A [Boylan 2006, Eggers 2011]; NADH [Boylan 2006, Eggers 2011]; NADPH [Boylan 2006]
Specific activity in Borreliella burgdorferi: no activity against oxidized glutathione and thioredoxin [Boylan 2006]; 0.38 µmol/min/mg (using NADPH, aerobic conditions, at 25°C) [Boylan 2006]; 16.9 µmol/min/mg (using NADH, aerobic conditions, at 25°C) [Boylan 2006]; 26.7 µmol/min/mg (using NADH, anaerobic conditions, at 25°C) [Boylan 2006]
Function in Borreliella burgdorferi: malfunction (spirochetes lacking CoADR exhibit a growth defect under both aerobic and anaerobic conditions. Enzyme loss affects survival of spirochete in fed, but not flat tick nymphs) [Eggers 2011]; physiological function (the enzyme of Borrelia burgdorferi is necessary to maintain optimal redox ratios for CoA/CoA-disulfide and NAD+/NADH during periods of rapid replication throughout the enzootic cycle, to support thiol-disulfide homeostasis, and to indirectly protect the spirochete against peroxide-mediated membrane damage. The enzyme is also required for infectivity in mice) [Eggers 2011]
Molecular weight in Borreliella burgdorferi: 50000 Da (SDS-PAGE) [Boylan 2006]
Cloning in Borreliella burgdorferi: expressed in Escherichia coli [Boylan 2006]
Purification in Borreliella burgdorferi: T7 antibody agarose column chromatography [Boylan 2006]
Substrates and products in Thermus thermophilus: 5,5'-dithiobis(2-nitrobenzoic acid) + NADH + H+ -> 2-nitro-5-thiobenzoate + NAD+ [Lencina 2019]; CoA-disulfide + NADH + H+ -> 2 CoA + NAD+ (the specific activity with CoA-disulfide as an electron acceptor is about 5fold higher than with menadione) [Lencina 2019]; menadione + NADH + H+ -> ? + NAD+ [Lencina 2019]
Cofactors in Thermus thermophilus: FAD [Lencina 2019]; NADH (the enzyme exclusively oxidizes NADH) [Lencina 2019]
KM in Thermus thermophilus: 0.0025 mM for CoA-disulfide (pH 7.5, 42°C) [Lencina 2019]; 0.072 mM for NADH (pH 7.5, 42°C) [Lencina 2019]
kcat in Thermus thermophilus: 5 s-1 for NADH (pH 7.5, 42°C) [Lencina 2019]; 5 s-1 for CoA-disulfide (pH 7.5, 42°C) [Lencina 2019]
Subunits in Thermus thermophilus: homodimer [Lencina 2019]
Crystal structure in Thermus thermophilus: crystallization by vapor diffusion. X-ray structure is determined at 2.9 A resolution [Lencina 2019]
Substrates and products in Pyrococcus furiosus / Saccharolobus solfataricus / Thermococcus litoralis: CoA-disulfide + NADPH + H+ -> CoA + NADP+ [Hummel 2005]
Cofactors in Pyrococcus furiosus / Saccharolobus solfataricus / Thermococcus litoralis: coenzyme A [Hummel 2005]; NADPH [Hummel 2005]
Substrates and products in Priestia megaterium: NADH + CoA-disulfide -> NAD+ + CoA [Setlow 1979]
Cofactors in Priestia megaterium: NADH [Setlow 1979]
Source tissue in Priestia megaterium: spore (at highest level in dormant spores) [Setlow 1979]
Substrates and products in Thermus thermophilus ATCC BAA-163: 5,5'-dithiobis(2-nitrobenzoic acid) + NADH + H+ -> 2-nitro-5-thiobenzoate + NAD+ [Lencina 2019]; CoA-disulfide + NADH + H+ -> 2 CoA + NAD+ (the specific activity with CoA-disulfide as an electron acceptor is about 5fold higher than with menadione) [Lencina 2019]; menadione + NADH + H+ -> ? + NAD+ [Lencina 2019]
Substrates and products in Borreliella burgdorferi bb0728: CoA-disulfide + NADH + H+ -> CoA + NAD+ [Boylan 2006]; CoA-disulfide + NADPH + H+ -> CoA + NADP+ [Boylan 2006]
Substrates and products in Priestia megaterium QM: NADH + CoA-disulfide -> NAD+ + CoA [Setlow 1979]
Natural substrates and products in Borreliella burgdorferi B31: CoA-disulfide + NADH + H+ -> CoA + NAD+ [Eggers 2011]

Enzyme: EC 1.8.1.14: CoA-disulfide reductase.
Synonyms: BACoADR, BB0728, CoA disulfide reductase, CoA-disulfide reductase (NADH), CoA-disulfide reductase (NADH2), CoADR, coenzyme A disulfide reductase, coenzyme A disulphide reductase, coenzyme A-disulfide reductase, NADH2:CoA-disulfide oxidoreductase, NADH:CoA-disulfide oxidoreductase
BRENDA pathways: non-pathway related
Protein in Staphylococcus aureus: cdr (O52582) [Mallett 2006]; studied in [Revell 2007, van der Westhuyzen 2010]; cdr (Q2FIA5) [Wallace 2012]
Names used in Staphylococcus aureus: CoADR [Mallett 2006, van der Westhuyzen 2010, Wallace 2012]; coenzyme A-disulfide reductase [Mallett 2006, Wallace 2012]; CoA disulfide reductase [Revell 2007]; coenzyme A disulfide reductase [Revell 2007, van der Westhuyzen 2010]
Protein in Bacillus anthracis: studied in [Wallen 2008]
Names used in Bacillus anthracis: BACoADR [Wallen 2008]; CoADR [Wallen 2008]; coenzyme A-disulfide reductase [Wallen 2008]
Protein in Pyrococcus horikoshii: studied in [Harris 2005]; PH0572 (O58308) [Herwald 2013]
Names used in Pyrococcus horikoshii: CoADR [Herwald 2013]; coenzyme A disulfide reductase [Herwald 2013]
Protein in Borreliella burgdorferi: studied in [Boylan 2006, Eggers 2011]
Names used in Borreliella burgdorferi: BB0728 [Boylan 2006]; CoADR [Boylan 2006, Eggers 2011]; coenzyme A disulphide reductase [Boylan 2006, Eggers 2011]
Protein in Thermus thermophilus: TT_C1484 (Q72HK3) [Lencina 2019]
Names used in Thermus thermophilus: CoADR [Lencina 2019]; coenzyme A-disulfide reductase [Lencina 2019]; NADH-dependent coenzyme A disulfide reductase [Lencina 2019]
Protein in Pyrococcus furiosus / Saccharolobus solfataricus / Thermococcus litoralis: studied in [Hummel 2005]
Names used in Pyrococcus furiosus / Saccharolobus solfataricus / Thermococcus litoralis: CoADR [Hummel 2005]; coenzyme A disulfide reductase [Hummel 2005]
Protein in Priestia megaterium: QM [Setlow 1979]
Protein in Thermus thermophilus ATCC BAA-163: TT_C1484 (Q72HK3) [Lencina 2019]
Protein in Borreliella burgdorferi bb0728: studied in [Boylan 2006]
Protein in Priestia megaterium QM: QM [Setlow 1979]
Protein in Borreliella burgdorferi B31: studied in [Eggers 2011]
Protein in no activity in Methanocaldococcus jannaschii: studied in [Case 2009]

References:
[Setlow 1979] Setlow, B.; Setlow, P. Levels of acetyl coenzyme A, reduced and oxidized coenzyme A, and coenzyme A in disulfide linkage to protein in dormant germinated spores and growing and sporulating cells of Bacillus megaterium (1979), J. Bacteriol., 132, 444-452.
[Harris 2005] Harris, D.R.; Ward, D.E.; Feasel, J.M.; Lancaster, K.M.; Murphy, R.D.; Mallet, T.C.; Crane, E.J., 3rd Discovery and characterization of a Coenzyme A disulfide reductase from Pyrococcus horikoshii. Implications for this disulfide metabolism of anaerobic hyperthermophiles (2005), FEBS J., 272, 1189-1200.
[Mallett 2006] Mallett, T.C.; Wallen, J.R.; Karplus, P.A.; Sakai, H.; Tsukihara, T.; Claiborne, A. Structure of coenzyme A-disulfide reductase from Staphylococcus aureus at 1.54 A resolution (2006), Biochemistry, 45, 11278-11289.
[Hummel 2005] Hummel, C.S.; Lancaster, K.M.; Crane, E.J. Determination of coenzyme A levels in Pyrococcus furiosus and other Archaea: implications for a general role for coenzyme A in thermophiles (2005), FEMS Microbiol. Lett., 252, 229-234.
[Boylan 2006] Boylan, J.A.; Hummel, C.S.; Benoit, S.; Garcia-Lara, J.; Treglown-Downey, J.; Crane, E.J.; Gherardini, F.C. Borrelia burgdorferi bb0728 encodes a coenzyme A disulphide reductase whose function suggests a role in intracellular redox and the oxidative stress response (2006), Mol. Microbiol., 59, 475-486.
[Wallen 2008] Wallen, J.R.; Paige, C.; Mallett, T.C.; Karplus, P.A.; Claiborne, A. Pyridine nucleotide complexes with Bacillus anthracis coenzyme A-disulfide reductase: a structural analysis of dual NAD(P)H specificity (2008), Biochemistry, 47, 5182-5193.
[Revell 2007] Revell, K.D.; Heldreth, B.; Long, T.E.; Jang, S.; Turos, E. N-Thiolated beta-lactams: Studies on the mode of action and identification of a primary cellular target in Staphylococcus aureus (2007), Bioorg. Med. Chem., 15, 2453-2467.
[van der Westhuyzen 2010] van der Westhuyzen, R.; Strauss, E. Michael acceptor-containing coenzyme A analogues as inhibitors of the atypical coenzyme A disulfide reductase from Staphylococcus aureus (2010), J. Am. Chem. Soc., 132, 12853-12855.
[Case 2009] Case, C.L.; Rodriguez, J.R.; Mukhopadhyay, B. Characterization of an NADH oxidase of the flavin-dependent disulfide reductase family from Methanocaldococcus jannaschii (2009), Microbiology, 155, 69-79.
[Wallace 2012] Wallace, B.D.; Edwards, J.S.; Wallen, J.R.; Moolman, W.J.; van der Westhuyzen, R.; Strauss, E.; Redinbo, M.R.; Claiborne, A. Turnover-dependent covalent inactivation of Staphylococcus aureus coenzyme A-disulfide reductase by coenzyme A-mimetics: mechanistic and structural insights (2012), Biochemistry, 51, 7699-7711.
[Herwald 2013] Herwald, S.; Liu, A.Y.; Zhu, B.E.; Sea, K.W.; Lopez, K.M.; Sazinsky, M.H.; Crane, E.J. Structure and substrate specificity of the pyrococcal coenzyme A disulfide reductases/polysulfide reductases (CoADR/Psr): implications for S(0)-based respiration and a sulfur-dependent antioxidant system in Pyrococcus (2013), Biochemistry, 52, 2764-2773.
[Eggers 2011] Eggers, C.H.; Caimano, M.J.; Malizia, R.A.; Kariu, T.; Cusack, B.; Desrosiers, D.C.; Hazlett, K.R.; Claiborne, A.; Pal, U.; Radolf, J.D. The coenzyme A disulphide reductase of Borrelia burgdorferi is important for rapid growth throughout the enzootic cycle and essential for infection of the mammalian host (2011), Mol. Microbiol., 82, 679-697.
[Lencina 2019] Lencina, A.M.; Koepke, J.; Preu, J.; Muenke, C.; Gennis, R.B.; Michel, H.; Schurig-Briccio, L.A. Characterization and X-ray structure of the NADH-dependent coenzyme A disulfide reductase from Thermus thermophilus (2019), Biochim. Biophys. Acta Bioenerg., 1860, 148080 .